MIR15A (microRNA 15a)
Signalling relations curated in SPIKE. Organism: Homo sapiens.

- Downstream: MIR15A inhibits (-) CCND1. Luciferase activity assay [Deshpande 2009, PMID 19823025] [Wan 2011, PMID 21741842] [Bonci 2008, PMID 18931683]
- Downstream: MIR15A inhibits (-) MYB [Zhao 2008, PMID 18818396]
- Downstream: MIR15A inhibits (-) RAB9B. phenotypic analysis of target gene [Calin 2008, PMID 18362358]
- Downstream: MIR15A inhibits (-) TPI1. phenotypic analysis of target gene [Calin 2008, PMID 18362358]
- Downstream: MIR15A inhibits (-) WT1. phenotypic analysis of target gene [Calin 2008, PMID 18362358]
- Downstream: MIR15A inhibits (-) CCNE1 by mrna stability [ 0, PMID 19117988] [Wan 2011, PMID 21741842]
- Downstream: MIR15A inhibits (-) VEGFA. activity assay [Ye 2008, PMID 18320040]
- Downstream: MIR15A inhibits (-) CHUK by mrna stability [Li 2010, PMID 20711193] [Ma 2011, PMID 21502305]
- Downstream: MIR15A inhibits (-) BMI1 by mrna stability [Bhattacharya 2009, PMID 19903841]
- Downstream: MIR15A inhibits (-) BCL2 [Calin 2008, PMID 18362358] [Wan 2011, PMID 21741842] [Cimmino 2005, PMID 16166262] [Crosby 2009, PMID 19141645]